# Imidazole antiprotozoal
KEGG drug group DG01884
Also called: Metronidazole type antiprotozoal

[Class]
  Antiparasitic

[Members]
  Metronidazole
  D00409  Metronidazole (JP19/USP/INN)  <JP/US>
  D05016  Metronidazole hydrochloride (USAN)
  D05017  Metronidazole phosphate (USAN)
  D08214  Metronidazole benzoate (USP)
  D01426  Tinidazole (JP19/USP/INN)  <JP/US>
  D05274  Ornidazole (USAN/INN)
  D03028  Azanidazole (USAN/INN)
  D07430  Propenidazole (INN)
  D07352  Nimorazole (INN)
  D07353  Secnidazole (USAN/INN)  <US>
  D02489  Benznidazole (USAN/INN)  <US>
  D11252  Fexinidazole (USAN/INN)  <US>
  D07855  Dimetridazole (INN)
  D03052  Bamnidazole (USAN/INN)
  D03408  Carnidazole (USAN)
  D04213  Flunidazole (USAN/INN)
  D04608  Ipronidazole (USAN/INN)
  D05052  Misonidazole (USAN/INN)
  D05086  Moxnidazole (USAN/INN)
  D05752  Ronidazole (USAN)
  D05966  Sulnidazole (USAN/INN)
